NEUROD2 (neuronal differentiation 2)
Homo sapiens, OmniPath curated transcription factor targets

Targets, with the resources that list them (1):
- CDKN2A (cyclin dependent kinase inhibitor 2A): CollecTRI, DoRothEA, HTRI, HTRIdb; PMID 19340300
